Signalling family: Signaling by Gastrin
Organism: Homo sapiens
Source: CellPhoneDB v5

Ligand -> receptor pairs (+ joins subunits):
GAST -> CCKAR (ligand-receptor)
GAST -> CCKBR (ligand-receptor)
GAST -> ADGRG1 (ligand-receptor)
GRP -> NMBR (ligand-receptor)
GRP -> GRPR (ligand-receptor)
GIP -> GIPR (ligand-receptor)

Ligand-side genes: GAST (Gastrin); GIP (Gastric inhibitory polypeptide); GRP (Gastrin-releasing peptide)
Receptor genes: ADGRG1 (Adhesion G protein-coupled receptor G1); CCKAR (Cholecystokinin receptor type A); CCKBR (Gastrin/cholecystokinin type B receptor); GIPR (Gastric inhibitory polypeptide receptor); GRPR (Gastrin-releasing peptide receptor); NMBR (Neuromedin-B receptor)